Reaction: N-Acyl-D-mannosamine (MNXM731942) = N-acyl-beta-D-glucosamine (MNXM737381)
Not balanced or not checked.
Compounds:
- N-Acyl-D-mannosamine (MNXM731942; keggC:C00625), C7H12NO6*, charge 0, SMILES [*]C(=O)N[C@@H]1C(O)O[C@H](CO)[C@@H](O)[C@@H]1O
- N-acyl-beta-D-glucosamine (MNXM737381; chebi:63121), C7H12NO6*, charge 0, SMILES [*]C(=O)N[C@@H]1[C@@H](O)[C@H](O)[C@@H](CO)O[C@H]1O

The same reaction in each source database:
- MetaCyc: an N-acyl-D-glucosamine <=> an N-acyl-D-mannosamine

Names: N-acylglucosamine 2-epimerase
EC numbers: 5.1.3.8 (N-acylglucosamine 2-epimerase)
Source identifiers: MetaCyc N-ACYLGLUCOSAMINE-2-EPIMERASE-RXN
MetaNetX MNXR147739
